Casini2022 - genome scale metabolic model (iMTD22IC) of Methanothermobacter thermautotrophicus Delta H (BioModels MODEL2211290001): Lipid Biosynthesis
Organism: Methanothermobacter thermautotrophicus str. Delta H
4 reactions and 4 genes.

1. Geranylgeranylglycerly diphosphate (GGGP) synthase (GGGPS), EC 2.5.1.41
   geranylgeranyl diphosphate + glycerol 1-phosphate, Glycerol-3-phosphate → Diphosphate + 3-(O-geranylgeranyl)-sn-glycerol 1-phosphate, (S)-3-O-geranylgeranylglyceryl phosphate + Intracellular proton, H+_c  (cytosol)
   Genes: ISG35_02550

2. di-0-Geranylgeranylglycerly diphosphate (DGGGP) synthase (DGGGPS), EC 2.5.1.42
   geranylgeranyl diphosphate + 3-(O-geranylgeranyl)-sn-glycerol 1-phosphate, (S)-3-O-geranylgeranylglyceryl phosphate → Diphosphate + Digeranylgeranylglyceryl phosphate, 2,3-bis-O-(geranylgeranyl)-sn-glycerol 1-phosphate + Intracellular proton, H+_c  (cytosol)
   Genes: ISG35_05215

3. CarS: CDP archeol synthase (unsaturated) (CDGGGS), EC 2.7.7.67
   Cytidine triphosphate + Digeranylgeranylglyceryl phosphate, 2,3-bis-O-(geranylgeranyl)-sn-glycerol 1-phosphate ⇌ Diphosphate + unsaturated CDP-2,3-digeranylgeranyl-sn-glycerol, CDP-archaeol, unsaturated and phosphorylated CDP-archaeol  (cytosol)
   Genes: ISG35_03905

4. Geranylgeranyl diphosphate reductase (GGDPR), EC 1.3.1.83
   3 Intracellular proton, H+_c + 3 NADPH + geranylgeranyl diphosphate → 3 NADP+, coenzyme II + phytyl diphosphate, phytyl pyrophosphate, phytyl-PP  (cytosol)
   Genes: ISG35_03380

Genes: ISG35_02550, ISG35_05215, ISG35_03905, ISG35_03380